Salmonella enterica serotype O:2 O antigen biosynthesis

Organisms with evidence: Salmonella enterica subsp. enterica serovar Typhimurium, Sinorhizobium meliloti 1021
Source: MetaCyc
The source copy stores no step order; order and directions below are inferred from shared metabolites.

Identifier: PWY-8198
Synonyms: group A Salmonella O antigen biosynthesis
Pathway class: O-Antigen Biosynthesis
Expected taxonomic range: Bacteria
Key reactions: CDP-paratose synthase

Reaction steps:
1. UDP-α-D-galactose + di-trans,octa-cis-undecaprenyl phosphate => α-D-galactosyl-diphosphoundecaprenol + UMP (EC 2.7.8.6; 2.7.8.6-RXN)
   enzyme: undecaprenyl-phosphate galactose phosphotransferase [Salmonella enterica], encoded by rfbP (STM2082)
   enzyme: undecaprenyl-phosphate galactose phosphotransferase [Sinorhizobium meliloti], encoded by exoY (RB1069); located in inner membrane (sensu Gram-negative Bacteria)
2. dTDP-β-L-rhamnose + α-D-galactosyl-diphosphoundecaprenol => α-L-Rha-(1→3)-α-D-Gal-PP-Und + dTDP + H+ (EC 2.4.1.377; RXN-21844)
   enzyme: dTDP-Rha:alpha-D-Gal-diphosphoundecaprenol alpha-1,3-rhamnosyltransferase, gene not recorded
3. GDP-α-D-mannose + α-L-Rha-(1→3)-α-D-Gal-PP-Und => α-D-mannopyranosyl-(1→4)-α-L-rhamnopyranosyl-(1→3)-β-D-galactopyranosyl-diphospholipid + GDP + H+ (EC 2.4.1.378; RXN-21843)
   enzyme: GDP-mannose:alpha-L-Rha-(1,3)-alpha-D-Gal-PP-Und alpha-mannosyltransferase, gene not recorded
4. CDP-α-D-paratose + α-D-mannopyranosyl-(1→4)-α-L-rhamnopyranosyl-(1→3)-β-D-galactopyranosyl-diphospholipid => alpha-D-Par-(1->3)-alpha-D-Man-(1->4)-alpha-L-Rha-(1->3)-alpha-D-Gal-PP-Und + CDP + H+ (EC 2.4.1.60; RXN-21854)
   enzyme: CDP-alpha-D-paratose:alpha-D-Man--(1,4)-alpha-L-Rha-(1,3)-alpha-D-Gal-PP-Und paratosyltransferase, gene not recorded
5. alpha-D-Par-(1->3)-alpha-D-Man-(1->4)-alpha-L-Rha-(1->3)-alpha-D-Gal-PP-Und + H+ [out] => alpha-D-Par-(1->3)-alpha-D-Man-(1->4)-alpha-L-Rha-(1->3)-alpha-D-Gal-PP-Und [out] + H+ (TRANS-RXN-430)
   enzyme: Salmonella enterica O:2 antigen repeat unit flippase, gene not recorded
6. 2 alpha-D-Par-(1->3)-alpha-D-Man-(1->4)-alpha-L-Rha-(1->3)-alpha-D-Gal-PP-Und => Salmonella enterica serotype O:2 O antigen + di-trans,octa-cis-undecaprenyl diphosphate + H+ (EC 2.4.99.-; RXN-22030)
   enzyme: Salmonella O:2 antigen polymerase, gene not recorded
   follows step 4

Genes (2): rfbP, exoY
